Reaction: NADH + acetyl-CoA + C12:3 fatty acyl-coa, derived from C18:3 + H2O2 = C14:3 fatty acyl-coa, derived from C18:3 + CoA + O2 + NAD(+) + H2O
Not balanced or not checked.
Compounds:
- NADH (MNXM10; chebi:57945), C21H27N7O14P2, charge -2, SMILES NC(=O)C1=CN([C@@H]2O[C@H](COP(=O)([O-])OP(=O)([O-])OC[C@H]3O[C@@H](N4C=NC5=C4N=CN=C5N)[C@H](O)[C@@H]3O)[C@@H](O)[C@H]2O)C=CC1
- acetyl-CoA (MNXM1104266; chebi:57288), C23H34N7O17P3S, charge -4, SMILES CC(=O)SCCNC(=O)CCNC(=O)[C@H](O)C(C)(C)COP(=O)([O-])OP(=O)([O-])OC[C@H]1O[C@@H](N2C=NC3=C2N=CN=C3N)[C@H](O)[C@@H]1OP(=O)([O-])[O-]
- C12:3 fatty acyl-coa, derived from C18:3 (MNXM163332; biggM:c123_3Z_6Z_9Zcoa)
- H2O2 (MNXM732620; chebi:16240), H2O2, charge 0, SMILES [H]OO[H]
- C14:3 fatty acyl-coa, derived from C18:3 (MNXM162937; biggM:c143_5Z_8Z_11Zcoa)
- CoA (MNXM727276; chebi:57287), C21H32N7O16P3S, charge -4, SMILES CC(C)(COP(=O)([O-])OP(=O)([O-])OC[C@H]1O[C@@H](N2C=NC3=C2N=CN=C3N)[C@H](O)[C@@H]1OP(=O)([O-])[O-])[C@@H](O)C(=O)NCCC(=O)NCCS
- O2 (MNXM735438; chebi:15379), O2, charge 0, SMILES O=O
- NAD(+) (MNXM8; chebi:57540), C21H26N7O14P2, charge -1, SMILES NC(=O)C1=CC=C[N+]([C@@H]2O[C@H](COP(=O)([O-])OP(=O)([O-])OC[C@H]3O[C@@H](N4C=NC5=C4N=CN=C5N)[C@H](O)[C@@H]3O)[C@@H](O)[C@H]2O)=C1
- H2O (WATER; mnx:WATER), H2O, charge 0, SMILES [H]O[H]

The same reaction in each source database:
- BiGG: Acetyl-CoA + Hydrogen peroxide + H+ + Nicotinamide adenine dinucleotide - reduced + C12:3 fatty acyl-coa, derived from C18:3 = Coenzyme A + H2O H2O + Nicotinamide adenine dinucleotide + O2 O2 + C14:3 fatty acyl-coa, derived from C18:3

Names: Beta oxidation of fatty acid

Source identifiers: BiGG FAOXC143_5Z_8Z_11Zx
MetaNetX MNXR99289
